# References for The Cytochrome c:Urate Oxidoreductase (PuuD) Family (TC 9.B.43)

Doniselli, N., E. Monzeglio, A. Dal Palù, A. Merli, and R. Percudani. (2015). The identification of an integral membrane, cytochrome c urate oxidase completes the catalytic repertoire of a therapeutic enzyme. Sci Rep 5: 13798.